Target: NCOA2
Organism: Homo sapiens
Identifier: Q15596
Protein name: Nuclear receptor coactivator 2

Regulation collected from pathway and interaction resources:
- ESR1 (Estrogen receptor) activates NCOA2 [DIP, HINT, HPRD, LMPID, Lit-BM-17, SignaLink3; PMID 9430642, 11014206, 11265755, 11937504, 12554772, 12612084, 12630920, 12714702, 14766010, 15657427, 16648639, 17468738, 17949766, 18344977, 19460354, 20348541, 22517684, 23524984, 24771768, 26836308, 26928945, 27107013, 27870835, 28042045, 28306507, 29739819, 33177154, 34006920, 35859859, 36516582, 38045063, 9192892, 9875847, 16645043, 17697320, 18499756, 26487511, 9774463, 11477071, 23331499]
- AR (Androgen receptor) activates NCOA2 [CancerCellMap, DIP, HINT, HPRD, IntAct, Lit-BM-17, NetPath, SPIKE, Wang; PMID 10601285, 10454556, 10935543, 12588987, 12810069, 14593076, 15563469, 17591767, 9717843, 14966121, 15684378, 18780293, 16713569]
- CREBBP (Histone lysine acetyltransferase CREBBP) activates NCOA2 [HINT, HPRD, Lit-BM-17, SPIKE, Wang; PMID 15657427, 15987788, 9430642, 9192892, 17145710]
- EP300 (Histone acetyltransferase p300) activates NCOA2 [HINT, HPRD, Lit-BM-17, Wang; PMID 10490106, 15731352, 9920895, 20448036]
- CDK9 (Cyclin-dependent kinase 9) activates NCOA2 [HPRD, PhosphoSite, SIGNOR, iPTMnet; PMID 22158970, 33593309, 29170386]
- ATM (Serine-protein kinase ATM) acts on NCOA2 [SPIKE; PMID 17525332]
- ATR (Serine/threonine-protein kinase ATR) acts on NCOA2 [SPIKE; PMID 18077418]
- CDK4 (Cyclin-dependent kinase 4) acts on NCOA2 [HPRD, PhosphoPoint; PMID 12130539]
- MAPK3 (Mitogen-activated protein kinase 3) acts on NCOA2 [HPRD, PhosphoSite, iPTMnet, phosphoELM; PMID 11301320]
- MYC (Myc proto-oncogene protein) inhibits NCOA2 [SPIKE; PMID 17093053]
- PRKDC (DNA-dependent protein kinase catalytic subunit) acts on NCOA2 [SPIKE; PMID 20068231]
- Signalling regulators without a cited paper, each acts on NCOA2: CSNK2A1 [HPRD, PhosphoSite, iPTMnet]; MAPK1 [HPRD, PhosphoSite, iPTMnet, phosphoELM]; MAPK14 [iPTMnet]
- Signalling regulators without a cited paper, each activates NCOA2: FGR, KAT2B, PKN1, SIRT1 [Wang]; GNAI1 [KEGG]; SENP1, SMO [Cui2007, Wang]
- AR (Androgen receptor) represses transcription of NCOA2 [DoRothEA-A, HTRIdb, ReMap, RegNetwork, TFactS, TRED, DoRothEA confidence A; PMID 17079484, 20610535]
- CTNNB1 (Catenin beta-1) induces transcription of NCOA2 [TRRUST; PMID 16141201]
- ESR1 (Estrogen receptor) induces transcription of NCOA2 [RegNetwork, SIGNOR, TRED, DoRothEA confidence D; PMID 11477071]
- FOXP3 (Forkhead box protein P3) regulates transcription of NCOA2 [HTRIdb; PMID 20554955]
- Phosphorylation at Ser469 by CDK9 [HPRD, PhosphoSite, SIGNOR; PMID 29170386]; CSNK2A1 [HPRD, PhosphoSite]
- Phosphorylation at Ser487 by CDK9 [HPRD, PhosphoSite, SIGNOR; PMID 29170386]; CSNK2A1 [HPRD, PhosphoSite]
- Phosphorylation at Ser493 by CDK9 [HPRD, PhosphoSite, SIGNOR; PMID 29170386]; CSNK2A1 [HPRD, PhosphoSite]
- Phosphorylation at Ser499 by CDK9 [HPRD, PhosphoSite, SIGNOR; PMID 29170386]; CSNK2A1 [HPRD, PhosphoSite]
- Phosphorylation at Ser736 by MAPK3 [HPRD, PhosphoSite, phosphoELM]; MAPK1 [HPRD, PhosphoSite, phosphoELM]
- Binding partners, no direction known: ARNT [HPRD, Lit-BM-17, SPIKE; PMID 12024042]; CARM1 [HINT, HPRD, Wang; PMID 16923966, 18511550, 10381882]; COX5B [Cui2007, Wang]; CTNNB1 [HPRD, SPIKE; PMID 12588987]; ESR2 [HINT, Lit-BM-17; PMID 11014206, 11500849, 12554772, 12630920, 21612236]; ESRRB [HINT, HPRD; PMID 10598588, 32795533]; HNF4A [HINT, HPRD, SPIKE; PMID 23485969, 9812974]; MAGEA1 [Cui2007, Wang]; MAGEA11 [Lit-BM-17, NetPath; PMID 19828458, 20448036]; NCOA1 [BioGRID, NetPath; PMID 9751728, 18780293]; NKX2-1 [HPRD, MPPI; PMID 10617585]; NR5A2 [DIP, HINT; PMID 22504882, 15707893, 15897460, 21391689, 26553876, 27694446, 31419141, 32631515, 33335203, 35503419]; PPFIA1 [HPRD, SPIKE; PMID 11931740, 16713569]; PRMT1 [HPRD, SPIKE; PMID 11050077, 16713569]; PSMB9 [HPRD, Lit-BM-17; PMID 16957778]; PTPN11 [Cui2007, Wang]; RBPJ [Cui2007, Wang]; RORA [HPRD, SPIKE; PMID 10478845, 16713569]; SIN3A [Cui2007, Wang]; SMAD2 [Cui2007, Wang]; SMAD3 [Cui2007, Wang]; SP1 [Cui2007, Wang]; SPEN [Cui2007, Wang]; TGIF1 [Cui2007, Wang]; THRB [HINT, HPRD, Lit-BM-17; PMID 11435616, 11518802, 26289479, 31655060, 35507418, 9920895, 12612084]; VDR [BioGRID, HINT, HPRD, Lit-BM-17; PMID 10748178, 11514567, 12612084, 12893883, 15919723, 21478865, 12089346, 12796488]

Intercellular roles and location: intracellular, receptor
SIGNOR pathways: Prostate Cancer
NetPath pathways: Androgen receptor (AR); Corticotropin-releasing hormone (CRH)
SignaLink pathways: Receptor tyrosine kinase